PRR11: pathway-derived functional interactions
Reactome functional interaction network. Organism: Homo sapiens.

PRR11 is acted on by [expression control] E2F1.